Phosphatidylethanolamine biosynthesis in Burkholderia mallei (strain NCTC 10247)

Class: Phospholipid metabolism

Sub-pathway: phosphatidylethanolamine from CDP-diacylglycerol
Step 2 of 2: Phosphatidylserine decarboxylase proenzyme, gene psd (BMA10247_0399), UniProt A3MI88, EC 4.1.1.65
  a 1,2-diacyl-sn-glycero-3-phospho-L-serine + H(+) = a 1,2-diacyl-sn-glycero-3-phosphoethanolamine + CO2 [RHEA:20828]
  Cofactors: pyruvate
  Location: Cell membrane; Peripheral membrane protein
  Evidence for the pathway: by sequence model
